A compound

Properties:
* Formula: C13H10INO
* Exact mass: 322.9807
* Mol weight: 323.1291

Classification:
* Pesticides > Obsolete pesticides > Fungicides > Amide fungicides

The compound described above: Benodanil
KEGG compound C18907

Cross-references:
* CAS: 15310-01-7
* PubChem: 124489579
* ChEBI: 82052
* PDB-CCD: BOL[PDBj]
